Model involving Aars Mmus
GO-CAM causal activity model. Organism: Mus musculus.

Activities:
1. Ser-tRNA(Ala) deacylase activity, enabled by Aars1 [mutant phenotype: PMID 25422440]
   part of: regulation of cytoplasmic translational fidelity [PMID 25422440]

Gene products: Aars1